MNXR164657: reaction in the MetaNetX namespace

Reaction: a holo-[aureothin polyketide synthase] + malonyl-CoA + 4 (S)-methylmalonyl-CoA + 9 H(+) + 4 NADPH + 4-nitrobenzoyl-CoA = 5 CO2 + 4 NADP(+) + 6 CoA + (8E,10E)-2,4,8,10-tetramethyl-11-(4-nitrophenyl)-3,5-dioxoundeca-8,10-dienoyl-[aureothin polyketide synthase] + 3 H2O
Mass and charge balanced.
Compounds:
- a holo-[aureothin polyketide synthase] (MNXM1089679; metacycM:Aureothin-PKS), C14H25N3O8PS*2, charge -1, SMILES [*]N[C@@H](COP(=O)([O-])OCC(C)(C)[C@@H](O)C(=O)NCCC(=O)NCCS)C([*])=O
- malonyl-CoA (MNXM1106093; chebi:57384), C24H33N7O19P3S, charge -5, SMILES CC(C)(COP(=O)([O-])OP(=O)([O-])OC[C@H]1O[C@@H](N2C=NC3=C2N=CN=C3N)[C@H](O)[C@@H]1OP(=O)([O-])[O-])[C@@H](O)C(=O)NCCC(=O)NCCSC(=O)CC(=O)[O-]
- (S)-methylmalonyl-CoA (MNXM1107904; chebi:57327), C25H35N7O19P3S, charge -5, SMILES C[C@@H](C(=O)[O-])C(=O)SCCNC(=O)CCNC(=O)[C@H](O)C(C)(C)COP(=O)([O-])OP(=O)([O-])OC[C@H]1O[C@@H](N2C=NC3=C2N=CN=C3N)[C@H](O)[C@@H]1OP(=O)([O-])[O-]
- H(+) (MNXM1; mnx:PROTON), H, charge 1, SMILES [H+]
- NADPH (MNXM738702; chebi:57783), C21H26N7O17P3, charge -4, SMILES NC(=O)C1=CN([C@@H]2O[C@H](COP(=O)([O-])OP(=O)([O-])OC[C@H]3O[C@@H](N4C=NC5=C4N=CN=C5N)[C@H](OP(=O)([O-])[O-])[C@@H]3O)[C@@H](O)[C@H]2O)C=CC1
- 4-nitrobenzoyl-CoA (MNXM746895; chebi:142871), C28H35N8O19P3S, charge -4, SMILES CC(C)(COP(=O)([O-])OP(=O)([O-])OC[C@H]1O[C@@H](N2C=NC3=C2N=CN=C3N)[C@H](O)[C@@H]1OP(=O)([O-])[O-])[C@@H](O)C(=O)NCCC(=O)NCCSC(=O)C1=CC=C([N+](=O)[O-])C=C1
- CO2 (MNXM13; chebi:16526), CO2, charge 0, SMILES O=C=O
- NADP(+) (MNXM5; chebi:58349), C21H25N7O17P3, charge -3, SMILES NC(=O)C1=CC=C[N+]([C@@H]2O[C@H](COP(=O)([O-])OP(=O)([O-])OC[C@H]3O[C@@H](N4C=NC5=C4N=CN=C5N)[C@H](OP(=O)([O-])[O-])[C@@H]3O)[C@@H](O)[C@H]2O)=C1
- CoA (MNXM727276; chebi:57287), C21H32N7O16P3S, charge -4, SMILES CC(C)(COP(=O)([O-])OP(=O)([O-])OC[C@H]1O[C@@H](N2C=NC3=C2N=CN=C3N)[C@H](O)[C@@H]1OP(=O)([O-])[O-])[C@@H](O)C(=O)NCCC(=O)NCCS
- (8E,10E)-2,4,8,10-tetramethyl-11-(4-nitrophenyl)-3,5-dioxoundeca-8,10-dienoyl-[aureothin polyketide synthase] (MNXM743840; metacycM:CPD-21799), C35H48N4O13PS*2, charge -1, SMILES [*]N[C@@H](COP(=O)([O-])OCC(C)(C)[C@@H](O)C(=O)NCCC(=O)NCCSC(=O)C(C)C(=O)C(C)C(=O)CC/C(C)=C/C(C)=C/C1=CC=C([N+](=O)[O-])C=C1)C([*])=O
- H2O (WATER; mnx:WATER), H2O, charge 0, SMILES [H]O[H]

The same reaction in each source database:
- MetaCyc RXN-20206: a holo-[aureothin polyketide synthase] + 4-nitrobenzoyl-CoA + malonyl-CoA + 4 (S)-methylmalonyl-CoA + 4 NADPH + 9 H+ => (8E,10E)-2,4,8,10-tetramethyl-11-(4-nitrophenyl)-3,5-dioxoundeca-8,10-dienoyl-[aureothin polyketide synthase] + 5 CO2 + 6 coenzyme A + 4 NADP+ + 3 H2O
